Relations of Homo sapiens LRCH1 in Comparative Toxicogenomics Database, through Pathway Commons
Gene-to-gene relations here were derived automatically, often by joining two papers through a shared chemical. They need not mean that one gene acts on the other.

LRCH1 has its expression controlled by NOG [PMID 27188386]; PPARA [PMID 19710929].
LRCH1 has its state changed by AQP7 [PMID 11972053, 32406909]; AQP9 [PMID 11972053, 19341753, 32406909]; AS3MT [PMID 28537708, 32406909]; CTSL [PMID 23968587, 32406909]; GSTO1 [PMID 16930657, 32406909]; PNP [PMID 12928150, 19248796, 32406909]; SLCO1B1 [PMID 16479312, 32406909].
LRCH1 is affected by (-)-epigallocatechin 3-gallate [PMID 22079256]; 17beta-hydroxy-5alpha-androstan-3-one [PMID 29581250]; FR900359 [PMID 37730182]; Lactic Acid [PMID 30851411]; all-trans-retinoic acid [PMID 21934132, 23724009]; aristolochic acid A [PMID 33212167]; arsenite(3-) [PMID 32406909]; benzo[a]pyrene [PMID 27901495]; benzo[a]pyrene diol epoxide I [PMID 20382639]; bis(2-ethylhexyl) phthalate [PMID 31163220]; bisphenol A [PMID 31601247]; caffeine [PMID 35688186]; carbamazepine [PMID 25979313]; cisplatin [PMID 27392435]; coumarin [PMID 35688186]; cyclosporin A [PMID 25562108]; dorsomorphin [PMID 27188386]; doxorubicin [PMID 29803840]; entinostat [PMID 27188386]; fulvestrant [PMID 31601247]; leflunomide [PMID 28988120]; pentanal [PMID 26079696]; phenylmercury acetate [PMID 26272509, 27188386]; pirinixic acid [PMID 19710929]; potassium chromate [PMID 22079256].
LRCH1 is affected by quercetin [PMID 21632981]; silicon dioxide [PMID 25895662]; trichostatin A [PMID 24935251, 26272509, 27188386]; valproic acid [PMID 23179753, 24935251, 26272509, 27188386, 29154799].
LRCH1 is in a complex with G3BP1.